ACSF3 (Homo sapiens): relations recorded in HumanCyc
The pairs below are inferred automatically from reactions and complexes. Any citations are for those, not for the pair itself.

ACSF3 catalyses a step that follows the step catalysed by AANAT [PMID 10722724, 13084583, 21846720]; ABHD5 [PMID 21846720]; ACAA1 [PMID 21846720]; ACAT1 [PMID 15469937, 17371050, 17762044, 20167786, 21846720, 34289383]; ACAT2 [PMID 15733928, 21846720]; ACOT1 [PMID 16940157, 21846720]; ACOT12 [PMID 21846720]; ACOT2 [PMID 15469937, 16940157, 17762044, 20470824, 21846720, 22465940 and 3 more]; ACOT4 [PMID 16940157, 21846720]; ACOT7 [PMID 21846720]; ACOT8 [PMID 21846720]; ACOT9 [PMID 15469937, 16940157, 17762044, 20470824, 21846720, 22465940 and 3 more]; AGPAT1 [PMID 838734, 21846720]; AGPAT2 [PMID 21846720]; AGPAT3 [PMID 21846720]; AGPAT4 [PMID 21846720]; AGPAT5 [PMID 21846720]; ALAS1 [PMID 1939222, 2095458, 15469937, 16121195, 17762044, 21846720]; ALAS2 [PMID 1939222, 2095458, 15469937, 16121195, 17762044, 21846720]; AWAT1 [PMID 21846720]; AWAT2 [PMID 21846720]; BAAT [PMID 21846720]; CERS1 [PMID 9872981, 21846720]; CERS2 [PMID 18165233, 20110363, 21846720]; CERS3 [PMID 21846720, 22038835].
ACSF3 catalyses a step that follows the step catalysed by CERS4 [PMID 12912983, 21846720]; CERS5 [PMID 16100120, 21846720]; CERS6 [PMID 15823095, 21846720, 25295788]; CHAT [PMID 21846720]; CLYBL [PMID 21846720, 24334609]; COASY [PMID 11923312, 21846720]; CPT1A [PMID 21846720, 29425493]; CPT1B [PMID 9344464, 21846720]; CPT1C [PMID 21846720]; CPT2 [PMID 1528846, 21846720]; CRAT [PMID 12526798, 21846720]; CROT [PMID 10486279, 21846720]; DGAT1 [PMID 21846720]; DGAT2 [PMID 21846720]; DLAT [PMID 2198287, 21846720]; ELOVL1 [PMID 21846720, 23689133]; ELOVL2 [PMID 12371743, 21846720]; ELOVL4 [PMID 18329855, 21846720]; ELOVL5 [PMID 10970790, 21846720]; ELOVL6 [PMID 11567032, 21846720]; ELOVL7 [PMID 21846720, 21959040]; FAR1 [PMID 15220348, 21846720]; FAR2 [PMID 21846720]; FASN [PMID 7567999, 21846720]; GCAT [PMID 21846720].
ACSF3 catalyses a step that follows the step catalysed by GLYAT [PMID 931988, 3705620, 7802672, 15469937, 17762044, 21846720]; GLYATL1 [PMID 931988, 3705620, 7802672, 15469937, 17762044, 21846720]; GLYATL2 [PMID 931988, 3705620, 7802672, 15469937, 17762044, 21846720]; GNPAT [PMID 9536089, 21846720]; GNPNAT1 [PMID 21846720]; GPAM [PMID 21846720]; GPAT2 [PMID 21846720]; GPAT3 [PMID 21846720]; GPAT4 [PMID 21846720]; HGSNAT [PMID 21846720]; HIBCH [PMID 8824301, 13457352, 15469937, 17762044, 21846720]; HMGCR [PMID 10698924, 21846720]; HMGCS1 [PMID 7913309, 21846720]; HMGCS2 [PMID 7893153, 11479731, 15469937, 17762044, 21846720]; KAT2A [PMID 21846720, 29211711]; LCLAT1 [PMID 21846720]; LPCAT1 [PMID 21846720]; LPCAT2 [PMID 21846720]; LPCAT3 [PMID 21846720]; LPCAT4 [PMID 21846720]; LRAT [PMID 21846720]; MBOAT1 [PMID 21846720]; MBOAT2 [PMID 21846720]; MBOAT7 [PMID 21846720]; MOGAT1 [PMID 21846720].
ACSF3 catalyses a step that follows the step catalysed by MOGAT2 [PMID 21846720]; MOGAT3 [PMID 21846720]; NAA20 [PMID 18570629, 21846720]; NAA25 [PMID 18570629, 21846720]; NAGS [PMID 7126172, 12459178, 15050968, 15469937, 17762044, 21846720]; NAT1 [PMID 21846720]; NAT2 [PMID 21846720]; NAT8 [PMID 21846720]; NMT1 [PMID 21846720]; NMT2 [PMID 21846720]; SAT1 [PMID 7873553, 21846720]; SAT2 [PMID 21846720]; SOAT1 [PMID 9020103, 9857049, 21846720]; SOAT2 [PMID 9756920, 21846720]; SPTLC1 [PMID 9363775, 21846720]; SPTLC2 [PMID 9363775, 21846720]; SPTLC3 [PMID 9363775, 21846720]; SPTSSA [PMID 9363775, 21846720].
ACSF3 catalyses a step that precedes the step catalysed by AK1 [PMID 21846720]; AK2 [PMID 21846720]; AK3 [PMID 218813, 15469937, 17762044, 21846720]; AK4 [PMID 21846720]; AK5 [PMID 10215863, 21846720]; AK7 [PMID 21846720]; AK8 [PMID 21846720]; AMPD1 [PMID 21846720]; AMPD2 [PMID 7646062, 15646034, 21846720]; AMPD3 [PMID 21846720]; ELOVL1 [PMID 21846720, 23689133]; ELOVL2 [PMID 12371743, 21846720]; ELOVL4 [PMID 18329855, 21846720]; ELOVL5 [PMID 10970790, 21846720]; ELOVL6 [PMID 11567032, 21846720]; ELOVL7 [PMID 21846720, 21959040]; FASN [PMID 7567999, 21846720]; MLYCD [PMID 10455107, 21846720]; NT5C1A [PMID 8967393, 11133996, 21846720]; NT5C1B [PMID 21846720]; NT5C2 [PMID 21846720]; NT5C3A [PMID 21846720]; NT5E [PMID 21846720].
ACSF3 controls consumption of coenzyme A(4-) [PMID 15469937, 17762044, 21846720]; malonate(2-) [PMID 21846720].
ACSF3 controls production of adenosine 5'-monophosphate(2-) [PMID 15469937, 17762044, 21846720]; malonyl-CoA(5-) [PMID 21846720].